Phytochemicals as a Complement to Cancer Chemotherapy: Pharmacological Modulation of the Autophagy-Apoptosis Pathway
Phytochemicals as a Complement to Cancer Chemotherapy: Pharmacological Modulation of the Autophagy-Apoptosis Pathway. Md. Ataur Rahman, et al. Front Pharmacol. 2021;12:639628. PMC8138161, F1

Molecular mechanism of the autophagic pathway. Autophagy is initiated by the formation of a pre-autophagosomal structure. PI3K-AMPK and mammalian target of rapamycin (mTOR) contribute to the formation of the pre-autophagosomal structure. ULK1, Vps34 and the Beclin-1 complex help to activate phagophore formation. After phagophore nucleation is elongated, subsequent binding to autophagosome occurs. Binding between mature autophagosome and lysosome results in autolysosome formation. Finally, autolysosomes are eliminated through acid hydrolases, which produce nutrients and recycling metabolites.

Automatic matches of the figure's words to Homo sapiens gene names (unchecked): MTOR, ULK1, ULK2, AMBRA1, UVRAG, ATG7, ATG3, ATG12, ATG5, LAMP2, LAMP1
